Cephalosporins
Danio rerio, Comparative Toxicogenomics Database, MeSH D002511

Cephalosporins affects the expression of mRNA:
- or42d3 (PMID 28963076)
